Relations of Homo sapiens BFAR in Comparative Toxicogenomics Database, through Pathway Commons

BFAR is affected by 2-methylcholine [PMID 21179406]; Arsenic [PMID 33736254]; Arsenic Trioxide [PMID 20458559]; N(alpha)-methyl-L-tryptophan [PMID 31054353]; doxorubicin [PMID 29803840]; emodin [PMID 16045814]; folic acid [PMID 16361273]; hexadecanoic acid [PMID 33736254]; ozone [PMID 23033980, 35430440]; paraquat [PMID 18836921]; quercetin [PMID 21632981]; temozolomide [PMID 31758290].